Drug group: Protamine
KEGG drug group DG01154

[Members]
  C01609  Protamine
  D02224  Protamine sulfate (JP18/USP/INN)  <JP/US>
  D08445  Protamine hydrochloride (BAN)

[Comment]
  ATC code: V03AB14
